# CASTOR1 (cytosolic arginine sensor for mTORC1 subunit 1)

Organism: Homo sapiens
Source: PhosphoSitePlus regulatory sites

Modified sites with a known effect (1):
- S14 phosphorylation: EHRVRVLsVARPGLW | domain Castor1_N | function: protein degradation; molecular association, regulation; ubiquitination; protein conformation; enzymatic activity, induced | process: cell cycle regulation; carcinogenesis, induced; cell growth, induced | protein binding: RNF167 (induced); WDR59 (disrupted); MIOS (disrupted); WDR24 (disrupted) | note: induces mTORC1 activity | PMID 33594058; 37083230

UniProt: Q8WTX7
